Cytl1 mouse PMID:27835665
Organism: Mus musculus
Type: Gene Ontology causal activity model
Gene products: Cytl1, Tgfb2

Activities:
1. activity of Cytl1 [mutant phenotype: PMID 27835665]
   is causally upstream of or within transforming growth factor beta receptor signaling pathway [mutant phenotype: PMID 27835665]

2. activity of Cytl1 [mutant phenotype: PMID 27835665]
   is causally upstream of or within step 3 (connective tissue replacement involved in inflammatory response wound healing) [mutant phenotype: PMID 27835665]

3. connective tissue replacement involved in inflammatory response wound healing
   happens during: response to hydrostatic pressure [PMID 27835665]
   occurs in: heart [PMID 27835665]

4. activity of Cytl1 [direct assay: PMID 27835665]
   is causally upstream of or within step 5 (connective tissue replacement involved in inflammatory response wound healing) [direct assay: PMID 27835665]

5. connective tissue replacement involved in inflammatory response wound healing
   occurs in: heart [PMID 27835665]

6. activity of Cytl1 [direct assay: PMID 27835665]
   is causally upstream of or within step 7 (gene expression) [direct assay: PMID 27835665]

7. gene expression
   input: Tgfb2 [PMID 27835665]